shank3a (ZFIN:ZDB-GENE-060503-369)
Organism: Danio rerio
Type: Gene Ontology causal activity model

Annotated activities:
- shank3a acts causally upstream of or within swimming behavior [mutant phenotype: PMID 25882707]
- shank3a acts causally upstream of or within brain morphogenesis [mutant phenotype: PMID 25882707]
- shank3a acts causally upstream of or within intestinal motility [genetic interaction: PMID 30733854]